Trientine hydrochloride (JP18/USP)
KEGG drug D00736
Also called: Trientine dihydrochloride; Syprine (TN)

[Properties]
  Formula: C6H18N4. 2HCl
  Exact mass: 218.1065
  Mol weight: 219.15

[Efficacy]
  Chelating agent

[Diseases]
  Wilson's disease

[Interactions]
  Drug interaction

[Class]
  Vitamin and mineral
  DG01692  Chelator

[Classification]
  Anatomical Therapeutic Chemical (ATC) classification > A ALIMENTARY TRACT AND METABOLISM > A16 OTHER ALIMENTARY TRACT AND METABOLISM PRODUCTS > A16A OTHER ALIMENTARY TRACT AND METABOLISM PRODUCTS > A16AX Various alimentary tract and metabolism products > A16AX12 Trientine
  USP drug classification > Electrolytes/Minerals/Metals/Vitamins > Electrolyte/Mineral/Metal Modifiers > Trientine
  Therapeutic category of drugs in Japan > 3  Agents affecting metabolism > 39  Other agents affecting metabolism > 392  Antidotes > 3929  Others
  Drug groups > Vitamin and mineral > DG01692  Chelator > DG03071  Trientine
  Drugs listed in the Japanese Pharmacopoeia > Chemicals
  New drug approvals in Europe [br08329.html] > European public assessment reports (EPAR) authorised medicine

[Comment]
  Therapeutic category: 3929
  ATC code: A16AX12
  Chemical structure group: DG03071
  Product (DG03071): D00736<JP/US> D11649<US>

[Cross-references]
  CAS: 38260-01-4
  PubChem: 7847801
  ChEBI: 9706
  LigandBox: D00736
  NIKKAJI: J299.245K
